Pathway: IMP biosynthesis via de novo pathway
Organism: Aeromonas hydrophila subsp. hydrophila (strain ATCC 7966 / DSM 30187 / BCRC 13018 / CCUG 14551 / JCM 1027 / KCTC 2358 / NCIMB 9240 / NCTC 8049)

Class: Purine metabolism

Sub-pathway: 5-formamido-1-(5-phospho-D-ribosyl)imidazole-4-carboxamide from 5-amino-1-(5-phospho-D-ribosyl)imidazole-4-carboxamide (10-formyl THF route)
Step 1 of 1: Bifunctional purine biosynthesis protein PurH, gene purH (AHA_0841), UniProt A0KGJ2, EC 2.1.2.3, 3.5.4.10
  (6R)-10-formyltetrahydrofolate + 5-amino-1-(5-phospho-beta-D-ribosyl)imidazole-4-carboxamide = 5-formamido-1-(5-phospho-D-ribosyl)imidazole-4-carboxamide + (6S)-5,6,7,8-tetrahydrofolate [RHEA:22192]
  IMP + H2O = 5-formamido-1-(5-phospho-D-ribosyl)imidazole-4-carboxamide [RHEA:18445]
  Evidence for the pathway: by sequence model

Sub-pathway: IMP from 5-formamido-1-(5-phospho-D-ribosyl)imidazole-4-carboxamide
Step 1 of 1: Bifunctional purine biosynthesis protein PurH, gene purH (AHA_0841), UniProt A0KGJ2, EC 2.1.2.3, 3.5.4.10
  (6R)-10-formyltetrahydrofolate + 5-amino-1-(5-phospho-beta-D-ribosyl)imidazole-4-carboxamide = 5-formamido-1-(5-phospho-D-ribosyl)imidazole-4-carboxamide + (6S)-5,6,7,8-tetrahydrofolate [RHEA:22192]
  IMP + H2O = 5-formamido-1-(5-phospho-D-ribosyl)imidazole-4-carboxamide [RHEA:18445]
  Evidence for the pathway: by sequence model

Sub-pathway: N(2)-formyl-N(1)-(5-phospho-D-ribosyl)glycinamide from N(1)-(5-phospho-D-ribosyl)glycinamide (formate route)
Step 1 of 1: Formate-dependent phosphoribosylglycinamide formyltransferase, gene purT (AHA_2119), UniProt A0KK42, EC 6.3.1.21
  N(1)-(5-phospho-beta-D-ribosyl)glycinamide + formate + ATP => N(2)-formyl-N(1)-(5-phospho-beta-D-ribosyl)glycinamide + ADP + phosphate + H(+) [RHEA:24829]
  Evidence for the pathway: by sequence model

Sub-pathway: 5-amino-1-(5-phospho-D-ribosyl)imidazole from N(2)-formyl-N(1)-(5-phospho-D-ribosyl)glycinamide
Step 2 of 2: Phosphoribosylformylglycinamidine cyclo-ligase, gene purM (AHA_2821), UniProt A0KM24, EC 6.3.3.1
  2-formamido-N(1)-(5-O-phospho-beta-D-ribosyl)acetamidine + ATP = 5-amino-1-(5-phospho-beta-D-ribosyl)imidazole + ADP + phosphate + H(+) [RHEA:23032]
  Location: Cytoplasm
  Evidence for the pathway: by sequence model
